# The Redox-Regulated Synthetic Channel (RRSC) Family (TC 1.D.251)

Transporter Classification Database family. Class 1: Channels/Pores; subclass 1.D: Non-Ribosomally Synthesized Channels.

The Redox-regulated Cyclodextrin-based Synthetic Channel (RCSC) Family

Natural redox-regulated channel proteins often utilize disulfide bonds as redox sensors for adaptive regulation of channel conformations in response to diverse physiological environments. Shi et al. 2024 developed novel synthetic ion channels capable of reversibly switching their ion-transport capabilities by incorporating multiple disulfide bonds into artificial systems. X-ray structural analysis and electrophysiological experiments demonstrated that these disulfide-bridged molecules possess well-defined tubular cavities and can be efficiently inserted into lipid bilayers to form artificial ion channels. The disulfide bonds in these molecules serve as redox-tunable switches to regulate the formation and disruption of ion-permeation pathways, thereby achieving a transition in the transmembrane transport process between the ON and OFF states. TRPC5 channels (TC# 1..A.4.1.7) provide examples of cystine (disulfide bond)-regulated channel proteins (see also references in TCDB authored by P. Talukdar.)

Cyclodextrins can be modified with varying numbers of thiol groups, which leads to the formation of disulfide-bridged cyclodextrin dimers.13 Shi et al. 2024 hypothesized that if the formation and disruption of ion-permeation pathways in artificial channels could be regulated by pre-introduced redox-tunable moieties, a new class of redox-regulated ion channels could be developed. This is what was achieved.